Organism: Homo sapiens

Receptors in cell-cell communication lists:
JAG 1/2: listed by Kirouac 2010

Ligand: Notch homolog 1 (NOTCH1)